Organism: Thermotoga sp. (strain RQ2)

Member: S-adenosylmethionine:tRNA ribosyltransferase-isomerase, gene queA (TRQ2_0362), UniProt B1L8S0, EC 2.4.99.17
  7-aminomethyl-7-carbaguanosine(34) in tRNA + S-adenosyl-L-methionine = epoxyqueuosine(34) in tRNA + adenine + L-methionine + 2 H(+) [RHEA:32155]
  Location: Cytoplasm
  Function: Transfers and isomerizes the ribose moiety from AdoMet to the 7-aminomethyl group of 7-deazaguanine (preQ1-tRNA) to give epoxyqueuosine (oQ-tRNA).
  Evidence for the pathway: by sequence model
Member: NADPH-dependent 7-cyano-7-deazaguanine reductase, gene queF (TRQ2_0136), UniProt B1LCN9, EC 1.7.1.13
  7-aminomethyl-7-carbaguanine + 2 NADP(+) = 7-cyano-7-carbaguanine + 2 NADPH + 3 H(+) [RHEA:13409]
  Location: Cytoplasm
  Function: Catalyzes the NADPH-dependent reduction of 7-cyano-7-deazaguanine (preQ0) to 7-aminomethyl-7-deazaguanine (preQ1).
  Evidence for the pathway: by sequence model
Member: Queuine tRNA-ribosyltransferase, gene tgt (TRQ2_1224), UniProt B1LB70, EC 2.4.2.29
  7-aminomethyl-7-carbaguanine + guanosine(34) in tRNA = 7-aminomethyl-7-carbaguanosine(34) in tRNA + guanine [RHEA:24104]
  Cofactors: Zn(2+)
  Evidence for the pathway: by sequence model

Pathway: tRNA-queuosine biosynthesis (trna modification) in Thermotoga sp. (strain RQ2).
